Unbreak My Heart: Targeting Mitochondrial Autophagy in Diabetic Cardiomyopathy
Unbreak My Heart: Targeting Mitochondrial Autophagy in Diabetic Cardiomyopathy. Dieter A. Kubli, et al. Antioxid Redox Signal. 2015 Jun 10;22(17):1527-1544. PMC4449713, F5

The FOXO transcription factors regulate expression of autophagy genes. Conditions that stimulate autophagy, including caloric restriction or glucose deprivation, result in activation of FOXO1 and FOXO3 by AMPK and SIRT1. Active FOXOs translocate from the cytosol to the nucleus and initiate transcription of autophagy gene products. In contrast, suppression of autophagy and FOXO activity via the insulin receptor/PI3K/AKT signaling pathway leads to acetylation of FOXOs, as well as to phosphorylation of FOXOs by AKT. To see this illustration in color, the reader is referred to the web version of this article at www.liebertpub.com/ars
